Comt, Ddc mouse PMID:22169008
Organism: Mus musculus
Type: Gene Ontology causal activity model
Gene products: Comt, Ddc

Activities:
1. activity of Comt [mutant phenotype: PMID 22169008]
   is causally upstream of or within response to wounding [mutant phenotype: PMID 22169008]

2. activity of Ddc [mutant phenotype: PMID 22169008]
   is causally upstream of or within gene expression [mutant phenotype: PMID 22169008]

3. activity of Comt [mutant phenotype: PMID 22169008]
   is causally upstream of or within renal albumin absorption [mutant phenotype: PMID 22169008]

4. activity of Comt [mutant phenotype: PMID 22169008]
   is causally upstream of or within response to angiotensin [mutant phenotype: PMID 22169008]

5. activity of Comt [mutant phenotype: PMID 22169008]
   is causally upstream of or within dopamine metabolic process [mutant phenotype: PMID 22169008]

6. activity of Comt [mutant phenotype: PMID 22169008]
   is causally upstream of or within kidney development [mutant phenotype: PMID 22169008]

7. activity of Comt [mutant phenotype: PMID 22169008]
   is causally upstream of or within gene expression [mutant phenotype: PMID 22169008]